MNXR115794: CYSTATHIONASE-RXN.c

Reaction: L,L-cystathionine (MNXM319) + H2O (WATER) = L-homoserine (MNXM353) + L-cysteine (MNXM738068)
Mass and charge balanced.
Compounds:
- L,L-cystathionine (MNXM319; chebi:58161), C7H14N2O4S, charge 0, SMILES [NH3+][C@@H](CCSC[C@H]([NH3+])C(=O)[O-])C(=O)[O-]
- H2O (WATER; mnx:WATER), H2O, charge 0, SMILES [H]O[H]
- L-homoserine (MNXM353; chebi:57476), C4H9NO3, charge 0, SMILES [NH3+][C@@H](CCO)C(=O)[O-]
- L-cysteine (MNXM738068; chebi:35235), C3H7NO2S, charge 0, SMILES [NH3+][C@@H](CS)C(=O)[O-]

The same reaction in each source database:
- MetaCyc CYSTATHIONASE-RXN: L-cystathionine + H2O = L-cysteine + L-homoserine
- ModelSEED rxn19346 (CYSTATHIONASE-RXN.c): H2O + L-Cystathionine = L-Cysteine + L-Homoserine
